Reaction: alpha-maltotriose (MNXM1104527) + H2O (WATER) = alpha-D-glucose (MNXM1105027) + D-maltose (MNXM1106000)
Mass and charge balanced.

The same reaction in each source database:
- Rhea: D-maltotriose + H2O = D-maltose + alpha-D-glucose
- SABIO-RK: H2O + Maltotriose = alpha-D-Glucose + Maltose
- ModelSEED: H2O + Amylotriose = Maltose + alpha-D-Glucose

Names: RXN0-5183.c; alpha-amylase; alpha-D-xyloside xylohydrolase; alpha-glucosidase
EC numbers: 3.2.1.1 (alpha-amylase); 3.2.1.177 (alpha-D-xyloside xylohydrolase); 3.2.1.20 (alpha-glucosidase)
Source identifiers: Rhea 27970, SABIO-RK 6585, ModelSEED rxn26128
MetaNetX MNXR191812
